BioModels MODEL1209260000: Koenig2012_HepaticGlucoseMetabolism

Organism: Homo sapiens
Publication: PMID 22977253

Kinetic Modeling of Human Hepatic Glucose Metabolism in Type 2 Diabetes Mellitus Predicts Higher Risk of Hypoglycemic Events in Rigorous Insulin Therapy*
Kinetic Model of Human Hepatic Glucose Metabolism in T2DM
Authors
Matthias Koenig and Hermann-Georg Holzhuetter
Corresponding Author
Matthias Koenig
Charite Berlin, Computational Systems Biochemistry, Germany
Keywords
hepatic glucose metabolism; kinetic model; glucose homeostasis; liver, T2DM
A major problem in the insulin therapy of patients with diabetes type 2 (T2DM) is the increased occurrence of hypoglycemic events which, if left untreated, may cause confusion or fainting and in severe cases seizures, coma, and even death. To elucidate the potential contribution of the liver to hypoglycemia in T2DM we applied a detailed kinetic model of human hepatic glucose metabolism to simulate changes in glycolysis, gluconeogenesis, and glycogen metabolism induced by deviations of the hormones insulin, glucagon, and epinephrine from their normal plasma profiles. Our simulations reveal in line with experimental and clinical data from a multitude of studies in T2DM, (i) significant changes in the relative contribution of glycolysis, gluconeogenesis, and glycogen metabolism to hepatic glucose production and hepatic glucose utilization; (ii) decreased postprandial glycogen storage as well as increased glycogen depletion in overnight fasting and short term fasting; and (iii) a shift of the set point defining the switch between hepatic glucose production and hepatic glucose utilization to elevated plasma glucose levels, respectively, in T2DM relative to normal, healthy subjects. Intriguingly, our model simulations predict a restricted gluconeogenic response of the liver under impaired hormonal signals observed in T2DM, resulting in an increased risk of hypoglycemia. The inability of hepatic glucose metabolism to effectively counterbalance a decline of the blood glucose level becomes even more pronounced in case of tightly controlled insulin treatment. Given this Janus face mode of action of insulin, our model simulations underline the great potential that normalization of the plasma glucagon profile may have for the treatment of T2DM.
Compartments
Id
Name
Dimension
Constant
SBO
GO
cyto cytosol 3 Y SBO:0000290 physical compartment GO:0005829 cytosol
blood blood 3 Y SBO:0000290 physical compartment GO:0005615 extracellular space
mito mitochondrion 3 Y SBO:0000290 physical compartment GO:0005739 mitochondrion
mm mitochondrial membrane 2 Y SBO:0000290 physical compartment GO:0031966 mitochondrial membrane
pm plasma membrane 2 Y SBO:0000290 physical compartment GO:0005886 plasma membrane
Species
Id
Name
Compartment
Constant
Init [mM]
KEGG
CHEBI
UNIPROT
SBO
atp ATP cyto Y 2.8 KEGG:C00002 CHEBI:15422
SBO:0000299 metabolite
adp ADP cyto Y 0.8 KEGG:C00008 CHEBI:16761
SBO:0000299 metabolite
amp AMP cyto Y 0.16 KEGG:C00020 CHEBI:16027
SBO:0000299 metabolite
utp UTP cyto N 0.27 KEGG:C00075 CHEBI:15713
SBO:0000299 metabolite
udp UDP cyto N 0.09 KEGG:C00015 CHEBI:17659
SBO:0000299 metabolite
gtp GTP cyto N 0.29 KEGG:C00044 CHEBI:15996
SBO:0000299 metabolite
gdp GDP cyto N 0.10 KEGG:C00035 CHEBI:17552
SBO:0000299 metabolite
nad NAD+ cyto Y 1.22 KEGG:C00003 CHEBI:15846
SBO:0000299 metabolite
nadh NADH cyto Y 5.60E-004 KEGG:C00004 CHEBI:16908
SBO:0000299 metabolite
p phosphate cyto Y 5 KEGG:C00009
SBO:0000299 metabolite
pp pyrophosphate cyto N 0.008 KEGG:C00013
SBO:0000299 metabolite
h2o H2O cyto Y 55000 KEGG:C00001 CHEBI:15377
SBO:0000299 metabolite
co2 CO2 cyto Y 5 KEGG:C00011 CHEBI:16526
SBO:0000299 metabolite
h H+ cyto Y 5.00E-008 KEGG:C00080 CHEBI:24636
SBO:0000299 metabolite
glc1p glucose-1-phosphate cyto N 0.012 KEGG:C00103 CHEBI:16077
SBO:0000299 metabolite
udpglc UDP-glucose cyto N 0.38 KEGG:C00029 CHEBI:18066
SBO:0000299 metabolite
glc glucose cyto N 5 KEGG:C00031 CHEBI:4167
SBO:0000299 metabolite
glyglc glycogen cyto N 250 KEGG:C00182 CHEBI:28087
SBO:0000299 metabolite
fru6p fructose-6-phosphate cyto N 0.05 KEGG:C00085 CHEBI:15946
SBO:0000299 metabolite
glc6p glucose-6-phosphate cyto N 0.12 KEGG:C00092 CHEBI:4170
SBO:0000299 metabolite
fru26bp fructose-2,6-bisphospate cyto N 0.004 KEGG:C00665 CHEBI:28602
SBO:0000299 metabolite
fru16bp fructose-1,6-bisphospate cyto N 0.02 KEGG:C00354 CHEBI:16905
SBO:0000299 metabolite
dhap dihydroxyacetone phosphate cyto N 0.03 KEGG:C00111 CHEBI:16108
SBO:0000299 metabolite
grap glyceraldehyde 3-phosphate cyto N 0.1 KEGG:C00118 CHEBI:29052
SBO:0000299 metabolite
pg3 3-phosphoglycerate cyto N 0.27 KEGG:C00197 CHEBI:17794
SBO:0000299 metabolite
bpg13 1,3-bisphospho-glycerate cyto N 0.3 KEGG:C00236 CHEBI:16001
SBO:0000299 metabolite
pep phosphoenolpyruvate cyto N 0.15 KEGG:C00074 CHEBI:44897
SBO:0000299 metabolite
pg2 2-phosphoglycerate cyto N 0.03 KEGG:C00631 CHEBI:17835
SBO:0000299 metabolite
oaa oxaloacetate cyto N 0.01 KEGG:C00036 CHEBI:30744
SBO:0000299 metabolite
pyr pyruvate cyto N 0.1 KEGG:C00022 CHEBI:32816
SBO:0000299 metabolite
glc_blood glucose blood Y 5 KEGG:C00031 CHEBI:4167
SBO:0000299 metabolite
lac lactate cyto N 0.5 KEGG:C00186 CHEBI:422
SBO:0000299 metabolite
p_mito phosphate mito Y 5 KEGG:C00009
SBO:0000299 metabolite
oaa_mito oxaloacetate mito N 0.01 KEGG:C00036 CHEBI:30744
SBO:0000299 metabolite
lac_blood lactate blood Y 1.2 KEGG:C00186 CHEBI:422
SBO:0000299 metabolite
co2_mito CO2 mito Y 5 KEGG:C00011 CHEBI:16526
SBO:0000299 metabolite
pyr_mito pyruvate mito N 0.1 KEGG:C00022 CHEBI:32816
SBO:0000299 metabolite
cit_mito citrate mito Y 0.32 KEGG:C00158 CHEBI:30769
SBO:0000299 metabolite
pep_mito pep mito N 0.15 KEGG:C00074 CHEBI:44897
SBO:0000299 metabolite
acoa_mito acetyl-coenzyme A mito Y 0.04 KEGG:C00024 CHEBI:15351
SBO:0000299 metabolite
gtp_mito GTP mito N 0.29 KEGG:C00044 CHEBI:15996
SBO:0000299 metabolite
gdp_mito GDP mito N 0.10 KEGG:C00035 CHEBI:17552
SBO:0000299 metabolite
atp_mito ATP mito Y 2.8 KEGG:C00002 CHEBI:15422
SBO:0000299 metabolite
adp_mito ADP mito Y 0.8 KEGG:C00008 CHEBI:16761
SBO:0000299 metabolite
nad_mito NAD+ mito Y 0.98 KEGG:C00003 CHEBI:15846
SBO:0000299 metabolite
h_mito H+ mito Y 1.00E-008 KEGG:C00011 CHEBI:24636
SBO:0000299 metabolite
coa_mito coenzymeA mito Y 0.055 KEGG:C00010 CHEBI:15346
SBO:0000299 metabolite
nadh_mito NADH mito Y 0.24 KEGG:C00004 CHEBI:16908
SBO:0000299 metabolite
epinephrine_blood epinephrine blood N 206.11 KEGG:C00547 CHEBI:18357
SBO:0000299 metabolite
glucagon_blood glucagon blood N 4.36E-008 KEGG:C01501
UNIPROT:P01275 SBO:0000299 metabolite
insulin_blood insulin blood N 7.61E-008 KEGG:C00723
UNIPROT:P01308 SBO:0000299 metabolite
h20_mito H2O mito Y 55000 KEGG:C00080 CHEBI:15377
SBO:0000299 metabolite
Reactions
Id
Name
Compartment
Irreversible
Vmax [µmol/kg/min]
EC
KEGG
UNIPROT
SBO
GLUT2 GLUT2 glucose transporter (facilitated diffusion) pm N 420
UNIPROT:P11168 SBO:0000284 transporter
GK Glucokinase, hexokinase IV cyto Y 25.2 EC:2.7.1.2 KEGG:R00299 UNIPROT:P35557 SBO:0000014 enzyme
G6PASE Glucose-6-phosphatase cyto Y 18.9 EC:3.1.3.9 KEGG:R00303 UNIPROT:P35575 SBO:0000014 enzyme
GPI Glucose-6-phosphate isomerase cyto N 420 EC:5.3.1.9 KEGG:R00771 UNIPROT:P06744 SBO:0000014 enzyme
G16PI glucose-1-phosphate 1,6-phosphomutase cyto N 100 EC:5.4.2.2 KEGG:R00959 UNIPROT:P36871, UNIPROT:Q96G03 SBO:0000014 enzyme
UPGASE UTP:Glucose-1-phosphate uridylyltransferase cyto N 80 EC:2.7.7.9 KEGG:R00289 UNIPROT:Q16851 SBO:0000014 enzyme
PPASE Pyrophosphate phosphohydrolase cyto Y 2.4 EC:3.6.1.1 KEGG:R00004 UNIPROT:Q15181 SBO:0000014 enzyme
GS Glycogen synthase cyto Y 13.2
UNIPROT:P54840 SBO:0000014 enzyme
GP Glycogen phosphorylase cyto N 6.8
UNIPROT:P06737 SBO:0000014 enzyme
NTKGTP Nucleosid diphosphate kinase (GTP) cyto N 0 EC:2.7.4.6 KEGG:R00330
SBO:0000014 enzyme
NTKUTP Nucleosid diphosphate kinase (UTP) cyto N 2940 EC:2.7.4.6 KEGG:R00156
SBO:0000014 enzyme
AK Adenylat kinase cyto N 0 EC:2.7.4.3 KEGG:R00127
SBO:0000014 enzyme
PFK2 Phosphofructo kinase 2 cyto Y 0.0042 EC:2.7.1.105 KEGG:R02732 UNIPROT:P16118 SBO:0000014 enzyme
FBP2 Fructose-2,6-bisphosphatase cyto Y 0.126 EC:3.1.3.46 KEGG:R02731 UNIPROT:P16118 SBO:0000014 enzyme
PFK1 Phosphofructo kinase 1 cyto Y 7.182 EC:2.7.1.11 KEGG:R00756 UNIPROT:P17858 SBO:0000014 enzyme
FBP1 Fructose-1,6-bisphosphatase cyto Y 4.326 EC:3.1.3.11 KEGG:R00762 UNIPROT:O00757, UNIPROT:P09467 SBO:0000014 enzyme
TPI Triosephosphate isomerase cyto N 420 EC:5.3.1.1 KEGG:R01015 UNIPROT:P60174 SBO:0000014 enzyme
ALD Aldolase cyto N 420 EC:4.1.2.13 KEGG:R01068 UNIPROT:P05062 SBO:0000014 enzyme
PGK Phosphoglycerate kinase cyto N 420 EC:2.7.2.3 KEGG:R01512 UNIPROT:P00558 SBO:0000014 enzyme
GAPDH Glyceraldehydephosphate dehydrogenase cyto N 420 EC:1.2.1.12 KEGG:R01061 UNIPROT:P04406 SBO:0000014 enzyme
EN Enolase cyto N 35.994 EC:4.2.1.11 KEGG:R00658 UNIPROT:P06733, UNIPROT:P09104, UNIPROT:P13929 SBO:0000014 enzyme
PGAM 3-Phosphoglycerate mutase cyto N 420 EC:5.4.2.1 KEGG:R01518 UNIPROT:P18669 SBO:0000014 enzyme
PEPCK Phosphoenolpyruvate carboxykinase cyto N 0 EC:4.1.1.32 KEGG:R00431 UN

Compartments: cyto (size 5) GO:0005829; blood (size 10000) GO:0005615; mito (size 1) GO:0005739; mm (size 0) GO:0031966; pm (size 0) GO:0005886

Species
- atp: in cyto; initial 2.8; KEGG C00002; CHEBI::15422
- adp: in cyto; initial 0.8; KEGG C00008; CHEBI::16761
- amp: in cyto; initial 0.16; KEGG C00020; CHEBI::16027
- utp: in cyto; initial 0.27; KEGG C00075; CHEBI::15713
- udp: in cyto; initial 0.09; KEGG C00015; CHEBI::17659
- gtp: in cyto; initial 0.29; KEGG C00044; CHEBI::15996
- gdp: in cyto; initial 0.1; KEGG C00035; CHEBI::17552
- nad: in cyto; initial 1.22; KEGG C00003; CHEBI::15846
- nadh: in cyto; initial 0.00056; KEGG C00004; CHEBI::16908
- p: in cyto; initial 5; KEGG C00009
- pp: in cyto; initial 0.008; KEGG C00013
- h2o: in cyto; initial 55000; KEGG C00001; CHEBI::15377
- co2: in cyto; initial 5; KEGG C00011; CHEBI::16526
- h: in cyto; initial 5e-08; KEGG C00080; CHEBI::24636
- glc1p: in cyto; initial 0.012; KEGG C00103; CHEBI::16077
- udpglc: in cyto; initial 0.38; KEGG C00029; CHEBI::18066
- glc: in cyto; initial 5; KEGG C00031; CHEBI::4167
- glyglc: in cyto; initial 250; KEGG C00182; CHEBI::28087
- fru6p: in cyto; initial 0.05; KEGG C00085; CHEBI::15946
- glc6p: in cyto; initial 0.12; KEGG C00092; CHEBI::4170
- fru26bp: in cyto; initial 0.004; KEGG C00665; CHEBI::28602
- fru16bp: in cyto; initial 0.02; KEGG C00354; CHEBI::16905
- dhap: in cyto; initial 0.03; KEGG C00111; CHEBI::16108
- grap: in cyto; initial 0.1; KEGG C00118; CHEBI::29052
- pg3: in cyto; initial 0.27; KEGG C00197; CHEBI::17794
- bpg13: in cyto; initial 0.3; KEGG C00236; CHEBI::16001
- pep: in cyto; initial 0.15; KEGG C00074; CHEBI::44897
- pg2: in cyto; initial 0.03; KEGG C00631; CHEBI::17835
- oaa: in cyto; initial 0.01; KEGG C00036; CHEBI::30744
- pyr: in cyto; initial 0.1; KEGG C00022; CHEBI::32816
- glc_blood: in blood; initial 5; KEGG C00031; CHEBI::4167
- lac: in cyto; initial 0.5; KEGG C00186; CHEBI::422
- p_mito: in mito; initial 5; KEGG C00009
- oaa_mito: in mito; initial 0.01; KEGG C00036; CHEBI::30744
- lac_blood: in blood; initial 1.2; KEGG C00186; CHEBI::422
- co2_mito: in mito; initial 5; KEGG C00011; CHEBI::16526
- pyr_mito: in mito; initial 0.1; KEGG C00022; CHEBI::32816
- cit_mito: in mito; initial 0.32; KEGG C00158; CHEBI::30769
- pep_mito: in mito; initial 0.15; KEGG C00074; CHEBI::44897
- acoa_mito: in mito; initial 0.04; KEGG C00024; CHEBI::15351
- gtp_mito: in mito; initial 0.29; KEGG C00044; CHEBI::15996
- gdp_mito: in mito; initial 0.1; KEGG C00035; CHEBI::17552
- atp_mito: in mito; initial 2.8; KEGG C00002; CHEBI::15422
- adp_mito: in mito; initial 0.8; KEGG C00008; CHEBI::16761
- nad_mito: in mito; initial 0.98; KEGG C00003; CHEBI::15846
- h_mito: in mito; initial 1e-08; KEGG C00011; CHEBI::24636
- coa_mito: in mito; initial 0.055; KEGG C00010; CHEBI::15346
- nadh_mito: in mito; initial 0.24; KEGG C00004; CHEBI::16908
- epinephrine_blood: in blood; initial 206.11; KEGG C00547; CHEBI::18357
- glucagon_blood: in blood; initial 4.36e-08; KEGG C01501; UniProt P01275 GCG
- insulin_blood: in blood; initial 7.61e-08; KEGG C00723; UniProt P01308 INS
- h20_mito: in mito; initial 55000; KEGG C00080; CHEBI::15377

Reactions
1. GLUT2: glc_blood <=> glc
   UniProt P11168 SLC2A2
2. GK: atp + glc => adp + glc6p
   KEGG R00299, UniProt P35557 GCK
3. G6PASE: h2o + glc6p => p + glc
   KEGG R00303, UniProt P35575 G6PC1
4. GPI: glc6p <=> fru6p
   KEGG R00771, UniProt P06744 
5. G16PI: glc1p <=> glc6p
   KEGG R00959, UniProt P36871 PGM1, UniProt Q96G03 PGM2
6. UPGASE: utp + glc1p <=> pp + udpglc
   KEGG R00289, UniProt Q16851 UGP2
7. PPASE: pp + h2o => 2 p
   KEGG R00004, UniProt Q15181 PPA1
8. GS: udpglc => udp + glyglc
   UniProt P54840 GYS2
9. GP: p + glyglc <=> glc1p
   UniProt P06737 PYGL
10. NTKGTP: atp + gdp <=> adp + gtp
   KEGG R00330
11. NTKUTP: atp + udp <=> adp + utp
   KEGG R00156
12. AK: atp + amp <=> 2 adp
   KEGG R00127
13. PFK2: atp + fru6p => adp + fru26bp
   KEGG R02732, UniProt P16118 PFKFB1
14. FBP2: h2o + fru26bp => p + fru6p
   KEGG R02731, UniProt P16118 PFKFB1
15. PFK1: atp + fru6p => adp + fru16bp
   KEGG R00756, UniProt P17858 PFKL
16. FBP1: h2o + fru16bp => p + fru6p
   KEGG R00762, UniProt O00757 FBP2, UniProt P09467 FBP1
17. ALD: fru16bp <=> grap + dhap
   KEGG R01068, UniProt P05062 ALDOB
18. TPI: dhap <=> grap
   KEGG R01015, UniProt P60174 TPI1
19. GAPDH: nad + p + grap <=> nadh + h + bpg13
   KEGG R01061, UniProt P04406 GAPDH
20. PGK: adp + bpg13 <=> atp + pg3
   KEGG R01512, UniProt P00558 PGK1
21. PGAM: pg3 <=> pg2
   KEGG R01518, UniProt P18669 PGAM1
22. EN: pg2 <=> h2o + pep
   KEGG R00658, UniProt P06733 ENO1, UniProt P09104 ENO2, UniProt P13929 ENO3
23. PK: adp + pep => atp + pyr
   KEGG R00200, UniProt P30613 PKLR
24. PEPCK: gtp + oaa <=> gdp + co2 + pep
   KEGG R00431, UniProt P35558 PCK1
25. PEPCK_mito: oaa_mito + gtp_mito <=> co2_mito + pep_mito + gdp_mito + nadh_mito + nad_mito + h_mito
   KEGG R00431, UniProt Q16822 PCK2
26. PC: co2_mito + pyr_mito + atp_mito => p_mito + oaa_mito + adp_mito
   KEGG R00344, UniProt P11498 PC
27. LDH: nadh + h + pyr <=> nad + lac
   KEGG :R00703, UniProt P00338 LDHA, UniProt P07195 LDHB, UniProt P07864 LDHC
28. LACT: lac_blood <=> lac
29. PYRT: pep_mito <=> pep
30. PDH: pyr_mito + coa_mito + nad_mito => co2_mito + acoa_mito + nadh_mito + h_mito
   KEGG R00209, UniProt P08559 PDHA1, UniProt P11177 PDHB, UniProt P10515 DLAT, UniProt P09622 DLD, UniProt O00330 PDHX
31. CS: oaa_mito + acoa_mito + h20_mito <=> cit_mito + coa_mito
   KEGG :R00351, UniProt O75390 CS
32. NDK_mito: atp_mito + gdp_mito <=> adp_mito + gtp_mito
   KEGG R00330
33. OAAFLX: (nothing) => oaa_mito
34. ACOAFLX: acoa_mito => (nothing)
35. VCITFLX: cit_mito => (nothing)